Mitochondrial long chain fatty acid beta-oxidation
Organism: Bombyx mori. WikiPathways WP5622.
Classified as: classic metabolic pathway; fatty acid beta degradation pathway

Pathway describing the mitochondrial long chain fatty acid beta-oxidation.

The original pathway (WP368) was lifted into Bombyx mori.

How the pathway is wired (the order is not curated; it follows the arrows of the diagram):
1. Long Chain Fatty Acid leads to Long chain Acyl-CoA (catalysed by (ACSL4, ACSL1, ACSL2))
2. Long chain Acyl-CoA leads to Long chain acyl-carnitine (catalysed by CPT1A)
3. Long chain acyl-carnitine leads to Long chain acyl-carnitine (catalysed by SLC25A20; dashed line)
4. Long chain acyl-carnitine leads to Long chain Acyl-CoA (catalysed by CPT2)
5. Long chain Acyl-CoA leads to 2,4 Dienoyl-CoA (catalysed by (ACADS, ACADL, ACADM, ACADVL))
6. Long chain Acyl-CoA leads to trans-D2-Enoyl-CoA (catalysed by (ACADS, ACADL, ACADM, ACADVL))
7. 2,4 Dienoyl-CoA leads to cis-D3-Enoyl-CoA (catalysed by PECR)
8. cis-D3-Enoyl-CoA leads to trans-D2-Enoyl-CoA (catalysed by DCI)
9. trans-D2-Enoyl-CoA leads to 3-L-Hydroxyacyl-CoA (catalysed by EHHADH)
10. 3-L-Hydroxyacyl-CoA leads to 3-Ketoacyl-CoA (catalysed by (HADHA, HADHSC))
11. 3-Ketoacyl-CoA leads to Acyl-CoA (n-2) + Acetyl-CoA (catalysed by SCP2)
12. Acyl-CoA (n-2) leads to Long chain Acyl-CoA

Compounds: Long chain Acyl-CoA (CHEBI:83139), 3-Ketoacyl-CoA (CHEBI:57347), cis-D3-Enoyl-CoA, Long chain Acyl-CoA, Long chain acyl-carnitine, Acetyl-CoA (CAS 72-89-9), 3-L-Hydroxyacyl-CoA, Long Chain Fatty Acid (CHEBI:15904), trans-D2-Enoyl-CoA (CHEBI:10723), Acyl-CoA (n-2) (CHEBI:17984), 2,4 Dienoyl-CoA

Diagram labels: cytosol; mitochondrial matrix; Acyl-CoA dehydrogenases:; unsaturated; saturated
Notes on components:
- HADHA: similiar to: ECHA RAT
References:
- Hidemasa Bono et al. (2022) Systematic Functional Annotation Workflow for Insects. Insects. DOI 10.3390/insects13070586